Equation: D-glucose + ATP = D-glucose 6-phosphate + ADP + H(+)
Participants:
- D-glucose [D-glucopyranose]: CHEBI:4167; formula C6H12O6, charge 0; SMILES OC[C@H]1OC(O)[C@H](O)[C@@H](O)[C@@H]1O
- ATP [ATP(4−)]: CHEBI:30616; formula C10H12N5O13P3, charge -4; SMILES Nc1ncnc2c1ncn2[C@@H]1O[C@H](COP(=O)([O-])OP(=O)([O-])OP(=O)([O-])[O-])[C@@H](O)[C@H]1O
- D-glucose 6-phosphate [D-glucopyranose 6-phosphate(2−)]: CHEBI:61548; formula C6H11O9P, charge -2; SMILES O=P([O-])([O-])OC[C@H]1OC(O)[C@H](O)[C@@H](O)[C@@H]1O
- ADP [ADP(3−)]: CHEBI:456216; formula C10H12N5O10P2, charge -3; SMILES Nc1ncnc2c1ncn2[C@@H]1O[C@H](COP(=O)([O-])OP(=O)([O-])[O-])[C@@H](O)[C@H]1O
- H(+) [hydron]: CHEBI:15378; formula H, charge 1; SMILES [H+]
Reaction SMILES (left to right): OC[C@H]1OC(O)[C@H](O)[C@@H](O)[C@@H]1O.NC1=NC=NC2=C1N=CN2[C@@H]1O[C@H](COP(=O)([O-])OP(=O)([O-])OP(=O)([O-])[O-])[C@@H](O)[C@H]1O>>O=P([O-])([O-])OC[C@H]1OC(O)[C@H](O)[C@@H](O)[C@@H]1O.NC1=NC=NC2=C1N=CN2[C@@H]1O[C@H](COP(=O)([O-])OP(=O)([O-])[O-])[C@@H](O)[C@H]1O.[H+]
Status: approved, chemically balanced.
Specific form of: a D-hexose + ATP = a D-hexose 6-phosphate + ADP + H(+) (RHEA:22740)
General form of 1 reaction(s):
- alpha-D-glucose + ATP = alpha-D-glucose 6-phosphate + ADP + H(+) (RHEA:36495)

Enzymes curated in Swiss-Prot (213 proteins, 179 organisms):
- Aeropyrum pernix (strain ATCC 700893 / DSM 11879 / JCM 9820 / NBRC 100138 / K1): glk (Q9YA47; experimental; PMID:12374829, PMID:12761185)
- Arabidopsis thaliana (Mouse-ear cress): HXK2 (P93834; curator inference; PMID:9014361); HXK1 (Q42525; physiological direction left-to-right; experimental; PMID:7610198); At3g20040 (Q56XE8; by similarity); At1g47840 (Q9FZG4; by similarity); HXK3 (Q9LPS1; by similarity); At4g37840 (Q9T071; by similarity)
- Aspergillus niger: glkA (Q92407; physiological direction left-to-right; experimental; PMID:8856049)
- Bacillus subtilis (strain 168): glcK (P54495; physiological direction left-to-right; experimental; PMID:9620975)
- Brugia malayi (Filarial nematode worm): Bm4678 (A0A0K0JFP3; physiological direction left-to-right; experimental; PMID:18499511)
- Candida albicans (strain SC5314 / ATCC MYA-2876) (Yeast): HXK2 (P83776; by similarity); HXK1 (Q59RW5; physiological direction left-to-right; experimental; PMID:11298769)
- Escherichia coli (strain K12): glk (P0A6V8; physiological direction left-to-right; experimental; PMID:9023215)
- Homo sapiens (Human): HK1 (P19367; physiological direction left-to-right; by similarity); GCK (P35557; physiological direction left-to-right; experimental; PMID:7742312); HK2 (P52789; physiological direction left-to-right; experimental; PMID:29298880); HK3 (P52790; physiological direction left-to-right; experimental; PMID:8717435); HKDC1 (Q2TB90; physiological direction left-to-right; experimental; PMID:30517626)
- Kluyveromyces lactis (strain ATCC 8585 / CBS 2359 / DSM 70799 / NBRC 1267 / NRRL Y-1140 / WM37) (Yeast) (Candida sphaerica): RAG5 (P33284; experimental; PMID:12882981); GLK1 (Q6CUZ3; physiological direction left-to-right; experimental; PMID:17573926)
- Mycobacterium tuberculosis (strain ATCC 25177 / H37Ra): ppgK (A5U654; experimental; PMID:8381043, PMID:8703950)
- Mycobacterium tuberculosis (strain ATCC 25618 / H37Rv): ppgK (P9WIN1; experimental; PMID:8617763)
- Pyrobaculum calidifontis (strain DSM 21063 / JCM 11548 / VA1): Pcal_1032 (A3MUZ0; experimental; PMID:29275440)
- Rattus norvegicus (Rat): Hk1 (P05708; physiological direction left-to-right; experimental; PMID:13211595, PMID:5871820); Gck (P17712; physiological direction left-to-right; experimental; PMID:12513690, PMID:6477520); Hk2 (P27881; physiological direction left-to-right; experimental; PMID:5871820); Hk3 (P27926; physiological direction left-to-right; experimental; PMID:5871820)
- Schizosaccharomyces pombe (strain 972 / ATCC 24843) (Fission yeast): hxk2 (P50521; physiological direction left-to-right; experimental; PMID:9790975, PMID:8549830); hxk1 (Q09756; physiological direction left-to-right; experimental; PMID:9790975, PMID:8549830)
- Solanum tuberosum (Potato): HXK1 (O64390; physiological direction left-to-right; experimental; PMID:10482667); HXK2 (Q9SQ76; physiological direction left-to-right; curator inference; PMID:12090625)
- Thermotoga maritima (strain ATCC 43589 / DSM 3109 / JCM 10099 / NBRC 100826 / MSB8): glk (Q9X1I0; experimental; PMID:14553940)
- Agrobacterium fabrum (strain C58 / ATCC 33970) (Agrobacterium tumefaciens (strain C58)): glk (Q8UIV7; by sequence model)
- Aromatoleum aromaticum (strain DSM 19018 / LMG 30748 / EbN1) (Azoarcus sp. (strain EbN1)): glk (Q5P8D4; by sequence model)
- Aspergillus fumigatus (strain ATCC MYA-4609 / CBS 101355 / FGSC A1100 / Af293) (Neosartorya fumigata): hxkA (Q4U3Y2; by similarity)
- Aspergillus nidulans (strain FGSC A4 / ATCC 38163 / CBS 112.46 / NRRL 194 / M139) (Emericella nidulans): hxkA (P80581; by similarity)
- Bos taurus (Bovine): HK1 (P27595; physiological direction left-to-right; by similarity)
- Brucella abortus (strain 2308): glk (Q2YJN9; by sequence model)
- Brucella abortus (strain S19): glk (B2SC34)
- Brucella abortus biovar 1 (strain 9-941): glk (P0CB37; by sequence model)
- Brucella melitensis biotype 1 (strain ATCC 23456 / CCUG 17765 / NCTC 10094 / 16M): glk (Q8YDC6; by sequence model)
- Brucella suis biovar 1 (strain 1330): glk (Q8FV09; by sequence model)
- Burkholderia lata (strain ATCC 17760 / DSM 23089 / LMG 22485 / NCIMB 9086 / R18194 / 383): glk (Q39IQ1)
- Burkholderia mallei (strain ATCC 23344): glk (Q62HW8)
- Burkholderia orbicola (strain AU 1054): glk (Q1BYA7)
- Burkholderia pseudomallei (strain 1710b): glk (Q3JPP0)
- Burkholderia pseudomallei (strain K96243): glk (Q63RQ7)
- Burkholderia thailandensis (strain ATCC 700388 / DSM 13276 / CCUG 48851 / CIP 106301 / E264): glk (Q2SYA5)
- Campylobacter jejuni subsp. doylei (strain ATCC BAA-1458 / RM4099 / 269.97): glk (A7H492; by sequence model)
- Caulobacter sp. (strain K31): glk (B0T0C5; by sequence model)
- Caulobacter vibrioides (strain ATCC 19089 / CIP 103742 / CB 15) (Caulobacter crescentus): glk (Q9A6N3; by sequence model)
- Caulobacter vibrioides (strain NA1000 / CB15N) (Caulobacter crescentus): glk (B8GXA8; by sequence model)
- Chelativorans sp. (strain BNC1): glk (Q11CB2; by sequence model)
- Chromobacterium violaceum (strain ATCC 12472 / DSM 30191 / JCM 1249 / CCUG 213 / NBRC 12614 / NCIMB 9131 / NCTC 9757 / MK): glk (Q7P1R6; by sequence model)
- Chromohalobacter israelensis (strain ATCC BAA-138 / DSM 3043 / CIP 106854 / NCIMB 13768 / 1H11) (Chromohalobacter salexigens): glk (Q1QZ16; by sequence model)
- Citrobacter koseri (strain ATCC BAA-895 / CDC 4225-83 / SGSC4696): glk (A8ADK6; by sequence model)
- Colwellia psychrerythraea (strain 34H / ATCC BAA-681) (Vibrio psychroerythus): glk (Q47XU3; by sequence model)
- Cronobacter sakazakii (strain ATCC BAA-894) (Enterobacter sakazakii): glk (A7MP52; by sequence model)
- Cupriavidus metallidurans (strain ATCC 43123 / DSM 2839 / NBRC 102507 / CH34) (Ralstonia metallidurans): glk (Q1LB18; by sequence model)
- Cupriavidus pinatubonensis (strain JMP 134 / LMG 1197) (Cupriavidus necator (strain JMP 134)): glk (Q46QB2; by sequence model)
- Drosophila melanogaster (Fruit fly): Hex-T (Q9NFT7; physiological direction left-to-right; by similarity)
- Edwardsiella ictaluri (strain 93-146): glk (C5BCK8; by sequence model)
- Enterobacter sp. (strain 638): glk (A4WD05; by sequence model)
- Equus caballus (Horse): HK2 (A2PYL6; physiological direction left-to-right; by similarity)
- Equus grevyi (Grevy's zebra): HK2 (A2PYL8; physiological direction left-to-right; by similarity)
- Equus zebra (Mountain zebra): HK2 (A2PYL7; physiological direction left-to-right; by similarity)
- Erwinia tasmaniensis (strain DSM 17950 / CFBP 7177 / CIP 109463 / NCPPB 4357 / Et1/99): glk (B2VE30; by sequence model)
- Escherichia coli (strain 55989 / EAEC): glk (B7LCE0; by sequence model)
- Escherichia coli (strain ATCC 8739 / DSM 1576 / NBRC 3972 / NCIMB 8545 / WDCM 00012 / Crooks): glk (B1IX74; by sequence model)
- Escherichia coli (strain K12 / DH10B): glk (B1X9R0; by sequence model)
- Escherichia coli (strain K12 / MC4100 / BW2952): glk (C4ZVS5; by sequence model)
- Escherichia coli (strain SE11): glk (B6I6T9; by sequence model)
- Escherichia coli (strain SMS-3-5 / SECEC): glk (B1LMI6; by sequence model)
- Escherichia coli (strain UTI89 / UPEC): glk (Q1R8X8; by sequence model)
- Escherichia coli O127:H6 (strain E2348/69 / EPEC): glk (B7UG97; by sequence model)
- Escherichia coli O139:H28 (strain E24377A / ETEC): glk (A7ZPJ8; by sequence model)
- Escherichia coli O157:H7: glk (P0A6V9)
- Escherichia coli O157:H7 (strain EC4115 / EHEC): glk (B5YZU2; by sequence model)
- Escherichia coli O17:K52:H18 (strain UMN026 / ExPEC): glk (B7N5Y9; by sequence model)
- Escherichia coli O1:K1 / APEC: glk (A1ADR4; by sequence model)
- Escherichia coli O45:K1 (strain S88 / ExPEC): glk (B7MH48; by sequence model)
- Escherichia coli O6:H1 (strain CFT073 / ATCC 700928 / UPEC): glk (Q8FFD4; by sequence model)
- Escherichia coli O6:K15:H31 (strain 536 / UPEC): glk (Q0TF72; by sequence model)
- Escherichia coli O7:K1 (strain IAI39 / ExPEC): glk (B7NPS4; by sequence model)
- Escherichia coli O8 (strain IAI1): glk (B7M6Q8; by sequence model)
- Escherichia coli O81 (strain ED1a): glk (B7MY46; by sequence model)
- Escherichia coli O9:H4 (strain HS): glk (A8A2P2; by sequence model)
- Escherichia fergusonii (strain ATCC 35469 / DSM 13698 / CCUG 18766 / IAM 14443 / JCM 21226 / LMG 7866 / NBRC 102419 / NCTC 12128 / CDC 0568-73): glk (B7LL88; by sequence model)
- Gillisella ampelina (strain ATCC BAA-846 / DSM 112012 / S4) (Agrobacterium vitis): glk (B9JYQ5; by sequence model)
- Hahella chejuensis (strain KCTC 2396): glk (Q2SPT0; by sequence model)
- Halalkalibacterium halodurans (strain ATCC BAA-125 / DSM 18197 / FERM 7344 / JCM 9153 / C-125) (Bacillus halodurans): glcK (Q9KCZ4)
- Helicobacter acinonychis (strain Sheeba): glk (Q17YK6; by sequence model)
- Helicobacter pylori (strain ATCC 700392 / 26695) (Campylobacter pylori): glk (O25731; by sequence model)
- Helicobacter pylori (strain HPAG1): glk (Q1CSG4; by sequence model)
- Helicobacter pylori (strain J99 / ATCC 700824) (Campylobacter pylori J99): glk (Q9ZKB0; by sequence model)
- Helicobacter pylori (strain P12): glk (B6JMU2; by sequence model)
- Helicobacter pylori (strain Shi470): glk (B2UUK7; by sequence model)
- Klebsiella pneumoniae subsp. pneumoniae (strain ATCC 700721 / MGH 78578): glk (A6TC33; by sequence model)
- Klebsiella variicola (strain 342) (Klebsiella pneumoniae): glk (B5XVU8; by sequence model)
- Marinobacter nauticus (strain ATCC 700491 / DSM 11845 / VT8) (Marinobacter aquaeolei): glk (A1U1P2; by sequence model)
- Mesorhizobium japonicum (strain LMG 29417 / CECT 9101 / MAFF 303099) (Mesorhizobium loti (strain MAFF 303099)): glk (Q98DM2; by sequence model)
- Mus musculus (Mouse): Hk2 (O08528; physiological direction left-to-right; by similarity); Hk1 (P17710; physiological direction left-to-right; by similarity); Gck (P52792; physiological direction left-to-right; by similarity); Hk3 (Q3TRM8; physiological direction left-to-right; by similarity); Hkdc1 (Q91W97; physiological direction left-to-right; by similarity)
- Mycobacterium leprae (strain TN): ppgK (Q49988; by similarity)
- Mycobacterium tuberculosis (strain CDC 1551 / Oshkosh): ppgK (P9WIN0; by similarity)
- Neisseria gonorrhoeae (strain ATCC 700825 / FA 1090): glk (Q5F8Q0; by sequence model)
- Neisseria gonorrhoeae (strain NCCP11945): glk (B4RM12; by sequence model)
- Neisseria meningitidis serogroup A / serotype 4A (strain DSM 15465 / Z2491): glk (P64253; by sequence model)
- Neisseria meningitidis serogroup B (strain ATCC BAA-335 / MC58): glk (P64254; by sequence model)
- Neisseria meningitidis serogroup C (strain 053442): glk (A9M041; by sequence model)
- Neisseria meningitidis serogroup C / serotype 2a (strain ATCC 700532 / DSM 15464 / FAM18): glk (A1KUL0; by sequence model)
- Nicotiana tabacum (Common tobacco): HXK2 (Q6Q8A5; physiological direction left-to-right; curator inference; PMID:15670855); HXK1 (Q9SEK2; physiological direction left-to-right; by similarity)
- Nitrobacter hamburgensis (strain DSM 10229 / NCIMB 13809 / X14): glk (Q1QFN5; by sequence model)
- Nostoc punctiforme (strain ATCC 29133 / PCC 73102): glk (B2J224; by sequence model)
- Nostoc sp. (strain PCC 7120 / SAG 25.82 / UTEX 2576): glk (P58616; by sequence model)
- Oryza sativa subsp. japonica (Rice): HXK8 (Q1WM15; physiological direction left-to-right; curator inference; PMID:16552590); HXK7 (Q1WM16; physiological direction left-to-right; curator inference; PMID:16552590); HXK3 (Q2KNB4; physiological direction left-to-right; curator inference; PMID:16552590); HXK10 (Q2KNB5; physiological direction left-to-right; curator inference; PMID:16552590); HXK9 (Q2KNB7; physiological direction left-to-right; curator inference; PMID:16552590); HXK2 (Q2KNB9; physiological direction left-to-right; curator inference; PMID:16552590); HXK5 (Q5W676; physiological direction left-to-right; curator inference; PMID:16552590); HXK4 (Q6Z398; physiological direction left-to-right; curator inference; PMID:16552590); HXK1 (Q8LH82; physiological direction left-to-right; curator inference; PMID:16552590); HXK6 (Q8LQ68; physiological direction left-to-right; curator inference; PMID:16552590)
- Paraburkholderia xenovorans (strain LB400): glk (Q143F8)
- Paramagnetospirillum magneticum (strain ATCC 700264 / AMB-1) (Magnetospirillum magneticum): glk (Q2W5F9; by sequence model)
- Pectobacterium atrosepticum (strain SCRI 1043 / ATCC BAA-672) (Erwinia carotovora subsp. atroseptica): glk (Q6D7C4; by sequence model)
- Photorhabdus laumondii subsp. laumondii (strain DSM 15139 / CIP 105565 / TT01) (Photorhabdus luminescens subsp. laumondii): glk (Q7N6Y0; by sequence model)
- Plasmodium falciparum: HK (Q02155; physiological direction left-to-right; by similarity)
- Pongo abelii (Sumatran orangutan) (Pongo pygmaeus abelii): HK1 (Q5RC71; physiological direction left-to-right; by similarity)
- Pseudomonas aeruginosa (strain ATCC 15692 / DSM 22644 / CIP 104116 / JCM 14847 / LMG 12228 / 1C / PRS 101 / PAO1): glk (Q9HZ46; by sequence model)
- Pseudomonas aeruginosa (strain LESB58): glk (B7V9H3; by sequence model)
- Pseudomonas aeruginosa (strain UCBPP-PA14): glk (Q02PZ9; by sequence model)
- Pseudomonas paraeruginosa (strain DSM 24068 / PA7) (Pseudomonas aeruginosa (strain PA7)): glk (A6V2N1; by sequence model)
- Psychromonas ingrahamii (strain DSM 17664 / CCUG 51855 / 37): glk (A1SXA4; by sequence model)
- Ralstonia nicotianae (strain ATCC BAA-1114 / GMI1000) (Ralstonia solanacearum): glk (P58617; by sequence model)
- Rhizobium etli (strain ATCC 51251 / DSM 11541 / JCM 21823 / NBRC 15573 / CFN 42): glk (Q2KDT9; by sequence model)
- Rhizobium etli (strain CIAT 652): glk (B3PXK6; by sequence model)
- Rhizobium johnstonii (strain DSM 114642 / LMG 32736 / 3841) (Rhizobium leguminosarum bv. viciae): glk (Q1MMY1; by sequence model)
- Rhizobium leguminosarum bv. trifolii (strain WSM2304): glk (B5ZWT5; by sequence model)
- Rhizobium meliloti (strain 1021) (Ensifer meliloti) (Sinorhizobium meliloti): glk (Q92T27; by sequence model)
- Rhizobium rhizogenes (strain K84 / ATCC BAA-868) (Agrobacterium radiobacter): glk (B9J6R6; by sequence model)
- Saccharomyces cerevisiae (strain ATCC 204508 / S288c) (Baker's yeast): HXK1 (P04806; physiological direction left-to-right; curator inference; PMID:332086); HXK2 (P04807; physiological direction left-to-right; curator inference; PMID:332086); GLK1 (P17709; physiological direction left-to-right; curator inference; PMID:3072253); EMI2 (Q04409)
- Saccharophagus degradans (strain 2-40 / ATCC 43961 / DSM 17024): glk (Q21LZ9; by sequence model)
- Salmonella agona (strain SL483): glk (B5F0D6; by sequence model)
- Salmonella arizonae (strain ATCC BAA-731 / CDC346-86 / RSK2980): glk (A9MIH3; by sequence model)
- Salmonella choleraesuis (strain SC-B67): glk (Q57LV0; by sequence model)
- Salmonella dublin (strain CT_02021853): glk (B5FQA0; by sequence model)
- Salmonella enteritidis PT4 (strain P125109): glk (B5R3T6; by sequence model)
- Salmonella gallinarum (strain 287/91 / NCTC 13346): glk (B5RCN1; by sequence model)
- Salmonella heidelberg (strain SL476): glk (B4TCD7; by sequence model)
- Salmonella newport (strain SL254): glk (B4SZS6; by sequence model)
- Salmonella paratyphi A (strain AKU_12601): glk (B5BB85; by sequence model)
- Salmonella paratyphi A (strain ATCC 9150 / SARB42): glk (Q5PNF2; by sequence model)
- Salmonella paratyphi B (strain ATCC BAA-1250 / SPB7): glk (A9N432; by sequence model)
- Salmonella paratyphi C (strain RKS4594): glk (C0PZD3; by sequence model)
- Salmonella schwarzengrund (strain CVM19633): glk (B4TQD8; by sequence model)
- Salmonella typhi: glk (P58618; by sequence model)
- Salmonella typhimurium (strain LT2 / SGSC1412 / ATCC 700720): glk (Q93IM5; by sequence model)
- Schistosoma mansoni (Blood fluke): (Q26609; physiological direction left-to-right; by similarity)
- Schwanniomyces occidentalis (Yeast) (Debaryomyces occidentalis): HXK (P50506; by similarity)
- Segatella bryantii (Prevotella bryantii): (P82680)
- Shigella boydii serotype 18 (strain CDC 3083-94 / BS512): glk (B2TWY5; by sequence model)
- Shigella boydii serotype 4 (strain Sb227): glk (Q31Y83; by sequence model)
- Shigella dysenteriae serotype 1 (strain Sd197): glk (Q32DF7; by sequence model)
- Shigella flexneri: glk (Q83K86; by sequence model)
- Shigella flexneri serotype 5b (strain 8401): glk (Q0T2B1; by sequence model)
- Shigella sonnei (strain Ss046): glk (Q3YZE4; by sequence model)
- Sinorhizobium fredii (strain NBRC 101917 / NGR234): glk (C3MBY4; by sequence model)
- Sinorhizobium medicae (strain WSM419) (Ensifer medicae): glk (A6UEW0; by sequence model)
- Spinacia oleracea (Spinach): HXK1 (Q9SEK3; physiological direction left-to-right; by similarity)
- Staphylococcus xylosus: glkA (Q56198)
- Stenotrophomonas maltophilia (strain K279a): glk (B2FL80; by sequence model)
- Stenotrophomonas maltophilia (strain R551-3): glk (B4SRZ6; by sequence model)
- Streptomyces coelicolor (strain ATCC BAA-471 / A3(2) / M145): glkA (P0A4E1; curator inference; PMID:1435260)
- Streptomyces lividans: glkA (P0A4E2)
- Sus scrofa (Pig): HK2 (Q1W674; physiological direction left-to-right; by similarity)
- Synechocystis sp. (strain ATCC 27184 / PCC 6803 / Kazusa): glk (Q55855; by sequence model)
- Tolumonas auensis (strain DSM 9187 / NBRC 110442 / TA 4): glk (C4LCT4; by sequence model)
- Toxoplasma gondii: HXK (Q969A8; physiological direction left-to-right; by similarity)
- Trichomonas vaginalis: GK2 (Q9GTW8); GK1 (Q9GTW9)
- Trichormus variabilis (strain ATCC 29413 / PCC 7937) (Anabaena variabilis): glk (Q3MEM9; by sequence model)
- Xanthomonas campestris pv. campestris (strain 8004): glk (Q4UV84; by sequence model)
- Xanthomonas campestris pv. campestris (strain ATCC 33913 / DSM 3586 / NCPPB 528 / LMG 568 / P 25): glk (Q8P8U7; by sequence model)
- Xanthomonas campestris pv. campestris (strain B100): glk (B0RSF9; by sequence model)
- Xanthomonas citri pv. citri (strain 306): glk (Q8PKU2; by sequence model)
- Xanthomonas euvesicatoria pv. vesicatoria (strain 85-10) (Xanthomonas campestris pv. vesicatoria): glk (Q3BTE6; by sequence model)
- Xanthomonas oryzae pv. oryzae (strain KACC10331 / KXO85): glk (Q5H0F2; by sequence model)
- Xanthomonas oryzae pv. oryzae (strain MAFF 311018): glk (Q2P3D0; by sequence model)
- Xylella fastidiosa (strain 9a5c): glk (Q9PEG4; by sequence model)
- Xylella fastidiosa (strain M12): glk (B0U1J8; by sequence model)
- Xylella fastidiosa (strain M23): glk (B2I7Q9; by sequence model)
- Xylella fastidiosa (strain Temecula1 / ATCC 700964): glk (Q87EG6; by sequence model)
- Yersinia enterocolitica serotype O:8 / biotype 1B (strain NCTC 13174 / 8081): glk (A1JLD7; by sequence model)
- Yersinia pestis: glk (P58619; by sequence model)
- Yersinia pestis (strain Pestoides F): glk (A4TMF1; by sequence model)
- Yersinia pestis bv. Antiqua (strain Angola): glk (A9QZG0; by sequence model)
- Yersinia pestis bv. Antiqua (strain Antiqua): glk (Q1C5Z1; by sequence model)
- Yersinia pestis bv. Antiqua (strain Nepal516): glk (Q1CJU5; by sequence model)
- Yersinia pseudotuberculosis serotype I (strain IP32953): glk (Q668N7; by sequence model)
- Yersinia pseudotuberculosis serotype IB (strain PB1/+): glk (B2K906; by sequence model)
- Yersinia pseudotuberculosis serotype O:1b (strain IP 31758): glk (A7FGD3; by sequence model)
- Yersinia pseudotuberculosis serotype O:3 (strain YPIII): glk (B1JG01; by sequence model)
- Zymomonas mobilis subsp. mobilis (strain ATCC 31821 / ZM4 / CP4): glk (P21908; by sequence model)

Literature: PMID:7150605, PMID:4312464, PMID:8392329, PMID:17082186, PMID:30641049

Enzyme classification: EC 2.7.1.1, hexokinase; EC 2.7.1.2, glucokinase
Gene Ontology function: GO:0004340 glucokinase activity
Cross-references: EcoCyc GLUCOKIN-RXN; MetaCyc GLUCOKIN-RXN; KEGG R00299
Rhea entry RHEA:17825.
